Pathway figure: Possible mechanism of Ac2-26 hepatoprotection during HIRI
Paper: Ac2-26 attenuates hepatic ischemia-reperfusion injury in mice via regulating IL-22/IL-22R1/STAT3 signaling. Wanzhen Li, et al. PeerJ. 2022;10:e14086. PMC9526407, F10

Caption: The ischemia-reperfusion injury induced the secretion of IL-22 by Th cell and NK cell. The action of IL-22 was mediated by binding to the heterodimeric receptors of IL-22R1 and IL-10R2, which could phosphorylate the JAK2/STAT3 signaling. Subsequently, p-STAT3 molecule appeared to be dimerized, translocated into the nucleus, and bound to specific DNA sequence to induce the transcription of many gens that regulating apoptosis and proliferation. Ac2-26 could reduce ischemia-reperfusion induced hepatocytes damage via inhibiting the secretion of IL-22 and inhibition of the JAK2/STAT3 signaling pathway.
